Category: GAP
Organism: Homo sapiens
Source: CellChatDB, pathway

Members (4):
1. GJA1, GJA3, GJA5, GJC1